Organism: Homo sapiens

Regulation collected from pathway and interaction resources:
- CDK1 (Cyclin-dependent kinase 1) activates [this gene product] [PhosphoSite, REACH, SIGNOR, iPTMnet; PMID 23623661, 30105797]
- Signalling regulators without a cited paper, each activates [this gene product]: AKT1, AURKB, BMX, BUB1, CAMKK1, CDK4, CDK5, CDK6, CDK7, CHEK2, CLK1, CLK2, CLK3, CSNK1D, CSNK1E, FGFR4, GSK3B, MAP3K7, MAPK1, MAPK11, MAPK8, MAPK9, MAPKAPK5, NEK9, PAK1, PBK, PRKAA2, PRKACA, PRKCZ, RPS6KA4, SRPK1, STK17A, STK38, STK4, STK40, TBK1, TGFBR2, TNK2, TNNI3K, UHMK1, WEE1 [PhosphoNetworks, Wang]; BTK, DDR1, NEK2, PTK2 [Wang]
- AR (Androgen receptor) regulates transcription of [this gene product] [HTRIdb; PMID 20610535]
- FOXP3 (Forkhead box protein P3) regulates transcription of [this gene product] [HTRIdb; PMID 20554955]
- hsa-miR-124-3p targets the mRNA of [this gene product] [miRTarBase, ncRDeathDB; PMID 23624869, 23691514]
- hsa-miR-124-5p targets the mRNA of [this gene product] [ncRDeathDB; PMID 23691514]
- Small molecules without a cited paper, each acts on [this gene product]: 60750 [CancerDrugsDB]
- Phosphorylation at Ser84 by CDK1 [PhosphoSite, REACH, SIGNOR; PMID 30105797]
- Phosphorylation at Ser113 by CDK1 [PhosphoSite, REACH, SIGNOR; PMID 30105797]
- Binding partners, no direction known: PPP1CA [HINT, HPRD, IntAct, LMPID, Lit-BM-17; PMID 21998301, 22321011, 23088536, 28330616, 31402222, 33961781, 15231748, 26186194, 27173435]; PPP1CB [HINT, IntAct, LMPID; PMID 21998301, 26496610, 27880917, 28330616, 33961781, 23088536]; [this gene product] [DIP, HINT, HPRD, IntAct, Lit-BM-17; PMID 18275817, 10336463, 12134007, 23623661, 31402222]; RAN [IntAct, Lit-BM-17; PMID 24855949]

Intercellular roles and location: intracellular
NetPath pathways: Tumor necrosis factor (TNF) alpha

Target: PPP1R13L
Identifier: Q8WUF5
Protein name: RelA-associated inhibitor